MNXR189554: thiophene-2-carbonyl-CoA monooxygenase

Reaction: AH2 + thiophene-2-carbonyl-CoA + O2 = 5-hydroxythiophene-2-carbonyl-CoA + A + H2O
Not balanced or not checked.
Compounds:
- AH2 (MNXM1105763; chebi:17499), H4*, charge 0, SMILES [H][*]([H])([H])[H]
- thiophene-2-carbonyl-CoA (MNXM4846; chebi:57395), C26H34N7O17P3S2, charge -4, SMILES CC(C)(COP(=O)([O-])OP(=O)([O-])OC[C@H]1O[C@@H](N2C=NC3=C2N=CN=C3N)[C@H](O)[C@@H]1OP(=O)([O-])[O-])[C@@H](O)C(=O)NCCC(=O)NCCSC(=O)C1=CC=CS1
- O2 (MNXM735438; chebi:15379), O2, charge 0, SMILES O=O
- 5-hydroxythiophene-2-carbonyl-CoA (MNXM1369507; chebi:57358), C26H33N7O18P3S2, charge -5, SMILES CC(C)(COP(=O)([O-])OP(=O)([O-])OC[C@H]1O[C@@H](N2C=NC3=C2N=CN=C3N)[C@H](O)[C@@H]1OP(=O)([O-])[O-])[C@@H](O)C(=O)NCCC(=O)NCCSC(=O)C1=CC=C([O-])S1
- A (MNXM35; chebi:13193), H4*, charge 0, SMILES [H][*]([H])([H])[H]
- H2O (WATER; mnx:WATER), H2O, charge 0, SMILES [H]O[H]
EC numbers: 1.14.99.35 (thiophene-2-carbonyl-CoA monooxygenase)

The same reaction in each source database:
- Rhea 18929: thiophene-2-carbonyl-CoA + AH2 + O2 = 5-hydroxythiophene-2-carbonyl-CoA + A + H2O + H(+)
